# WD repeat and SOCS box-containing protein 1
KEGG ortholog K10341
Symbol: WSB1

[Functional classification]
  KEGG Orthology (KO) > Brite Hierarchies > Protein families: genetic information processing > Ubiquitin system
  Ubiquitin system > Ubiquitin ligases (E3) > Multi subunit Ring-finger type E3 > Cul5 complex > Target recognizing subunit

[Genes in model organisms]
  Homo sapiens (human): WSB1
  Mus musculus (house mouse): Wsb1
  Rattus norvegicus (rat): Wsb1
  Danio rerio (zebrafish): wsb1

[References]
  Kamura T et al. VHL-box and SOCS-box domains determine binding specificity for Cul2-Rbx1 and Cul5-Rbx2 modules of ubiquitin ligases. Genes Dev 18:3055-65 (2004) doi:10.1101/gad.1252404
